RHEA:59664: D-cellopentaose + O2 = D-cellopentaono-1,5-lactone + H2O2

Participants:
- D-cellopentaose [cellopentaose]: CHEBI:62976; formula C30H52O26, charge 0; SMILES OC[C@H]1O[C@@H](O[C@H]2[C@H](O)[C@@H](O)[C@H](O[C@H]3[C@H](O)[C@@H](O)[C@H](O[C@H]4[C@H](O)[C@@H](O)[C@H](O[C@H]5[C@H](O)[C@@H](O)C(O)O[C@@H]5CO)O[C@@H]4CO)O[C@@H]3CO)O[C@@H]2CO)[C@H](O)[C@@H](O)[C@@H]1O
- O2 [dioxygen]: CHEBI:15379; formula O2, charge 0; SMILES O=O
- D-cellopentaono-1,5-lactone: CHEBI:143173; formula C30H50O26, charge 0; SMILES O=C1O[C@H](CO)[C@@H](O[C@@H]2O[C@H](CO)[C@@H](O[C@@H]3O[C@H](CO)[C@@H](O[C@@H]4O[C@H](CO)[C@@H](O[C@@H]5O[C@H](CO)[C@@H](O)[C@H](O)[C@H]5O)[C@H](O)[C@H]4O)[C@H](O)[C@H]3O)[C@H](O)[C@H]2O)[C@H](O)[C@H]1O
- H2O2 [hydrogen peroxide]: CHEBI:16240; formula H2O2, charge 0; SMILES OO
Reaction SMILES (left to right): OC[C@H]1O[C@@H](O[C@H]2[C@H](O)[C@@H](O)[C@H](O[C@H]3[C@H](O)[C@@H](O)[C@H](O[C@H]4[C@H](O)[C@@H](O)[C@H](O[C@H]5[C@H](O)[C@@H](O)C(O)O[C@@H]5CO)O[C@@H]4CO)O[C@@H]3CO)O[C@@H]2CO)[C@H](O)[C@@H](O)[C@@H]1O.O=O>>O=C1O[C@H](CO)[C@@H](O[C@@H]2O[C@H](CO)[C@@H](O[C@@H]3O[C@H](CO)[C@@H](O[C@@H]4O[C@H](CO)[C@@H](O[C@@H]5O[C@H](CO)[C@@H](O)[C@H](O)[C@H]5O)[C@H](O)[C@H]4O)[C@H](O)[C@H]3O)[C@H](O)[C@H]2O)[C@H](O)[C@H]1O.[H]OO[H]
Status: approved, chemically balanced.

Enzymes curated in Swiss-Prot (1 proteins, 1 organisms):
- Sarocladium strictum (Black bundle disease fungus) (Acremonium strictum): gluO, Glucooligosaccharide oxidase (Q6PW77; experimental; PMID:16332885)

Literature: PMID:16332885
